fatty acid oxidation complex, α component (Fatty acid oxidation complex subunit alpha, fadB, UniProt A6V382)

Organism: Pseudomonas paraeruginosa PA7
EC: 4.2.1.17; 5.1.2.3; 5.3.3.8; 1.1.1.35

Reactions catalysed:
3-Hydroxybutyryl-CoA => Crotonoyl-CoA
(3S)-3-hydroxyacyl-CoA  => a trans-2-enoyl-CoA 
3-Hydroxydecanoyl-CoA => (2E)-Decenoyl-CoA
3-Hydroxyhexanoyl-CoA => (2E)-Hexenoyl-CoA
3-Hydroxydodecanoyl-CoA => (2E)-Dodecenoyl-CoA
3-Hydroxytetradecanoyl-CoA => (2E)-Tetradecenoyl-CoA
3-Hydroxyoctanoyl-CoA => (2E)-Octenoyl-CoA
3-Hydroxyhexadecanoyl-CoA => (2E)-Hexadecenoyl-CoA
3-hydroxyoctadecanoyl-CoA => (2E)-Octadecenoyl-CoA
2-trans,5-cis-tetradecadienoyl-CoA <=> 3,5-Tetradecadienoyl-CoA
2-trans,5-cis-tetradecadienoyl-CoA + Water => 3-hydroxy-5-cis-tetradecenoyl-CoA

Function:
Involved in the aerobic and anaerobic degradation of long-chain fatty acids via beta-oxidation cycle. Catalyzes the formation of 3-oxoacyl-CoA from enoyl-CoA via L-3-hydroxyacyl-CoA. It can also use D-3-hydroxyacyl-CoA and cis-3-enoyl-CoA as substrate.